Drug: Oxedrine (BAN)
KEGG drug D07148
Also called: (+/-)-Synephrine

Properties:
  Formula: C9H13NO2
  Exact mass: 167.0946
  Mol weight: 167.20

Efficacy:
  Antihypotensive, Sympathomimetic

Class:
  Cardiovascular agent
  DG01703  Cardiotonic
  DG01702  Phenethylamine cardiotonic
  DG01456  Adrenergic receptor agonist
  DG01450  alpha-Adrenergic receptor agonist

Classification:
  Anatomical Therapeutic Chemical (ATC) classification > C CARDIOVASCULAR SYSTEM > C01 CARDIAC THERAPY > C01C CARDIAC STIMULANTS EXCL. CARDIAC GLYCOSIDES > C01CA Adrenergic and dopaminergic agents > C01CA08 Oxedrine
  Anatomical Therapeutic Chemical (ATC) classification > S SENSORY ORGANS > S01 OPHTHALMOLOGICALS > S01G DECONGESTANTS AND ANTIALLERGICS > S01GA Sympathomimetics used as decongestants > S01GA06 Oxedrine
  Drug groups > Cardiovascular agent > DG01703  Cardiotonic > DG01702  Phenethylamine cardiotonic > DG00217  Oxedrine
  Drug groups > Cardiovascular agent > DG01456  Adrenergic receptor agonist > DG01450  alpha-Adrenergic receptor agonist > DG00217  Oxedrine

Comment:
  Phenethylamine derivative
  Same as: C04548
  ATC code: C01CA08 S01GA06
  Chemical structure group: DG00217

Cross-references:
  CAS: 94-07-5
  PubChem: 51091487
  ChEBI: 29081
  LigandBox: D07148
  J-GLOBAL: J8.617G
